Pathway figure: The LPS-activated canonical NFKB signaling pathways
Paper: NF-κB Pathways in the Pathogenesis of Multiple Sclerosis and the Therapeutic Implications. Saskia M. Leibowitz, et al. Front Mol Neurosci. 2016;9:84. PMC5023675, F3

Caption: The LPS-activated canonical NF-κB signaling pathways. (A) TIR-domain-containing adapter-inducing interferon-β (TRIF) is recruited to the TLR4 receptor. TRAF6 and RIP1 are then recruited. TRAF6 is polyubiquitinated and together with RIP1, the two proteins activate TAK1. (B) The MyD88 pathway as described previously for IL-1β. P, phosphate; U, ubiquitin.
